Reaction: H2O + 4-Nitroacetanilide <-> Acetate + 4-Nitroaniline (SABIO-RK)

Pseudomonas aeruginosa: amidase (EC 3.5.1.4).
  H2O + 4-Nitroacetanilide => Acetate + 4-Nitroaniline; rate law Michaelis-Menten; recombinant; pH 7.2, 25 °C; kcat 0.81 s^-1, Km(4-Nitroacetanilide) 0.00169 M, concentration(4-Nitroacetanilide) 0 to 0.1 M, Vmax 2.133e-05 mol s^-1 g^-1, kcat/Km(4-Nitroacetanilide) 491 M^-1 s^-1
  H2O + 4-Nitroacetanilide => Acetate + 4-Nitroaniline; rate law Michaelis-Menten; recombinant; pH 7.2, 25 °C; Vmax 6.533e-05 mol s^-1 g^-1, concentration(Hydroxylamine) 0.0005 M, kcat/Km(4-Nitroacetanilide) 651 M^-1 s^-1, concentration(4-Nitroacetanilide) 0 to 0.1 M, Km(4-Nitroacetanilide) 0.00381 M, kcat 2.48 s^-1
  H2O + 4-Nitroacetanilide => Acetate + 4-Nitroaniline; rate law Michaelis-Menten; recombinant; pH 7.2, 25 °C; Km(4-Nitroacetanilide) 0.00233 M, kcat/Km(4-Nitroacetanilide) 765 M^-1 s^-1, concentration(Hydroxylamine) 0.002 M, concentration(4-Nitroacetanilide) 0 to 0.1 M, kcat 1.79 s^-1, Vmax 4.717e-05 mol s^-1 g^-1
  4-Nitroacetanilide + H2O => Acetate + 4-Nitroaniline; rate law Michaelis-Menten; recombinant; pH 7.2, 25 °C; concentration(4-Nitroacetanilide) 0 to 0.1 M, Vmax 1.7e-05 mol s^-1 g^-1, kcat/Km(4-Nitroacetanilide) 527 M^-1 s^-1, Km(4-Nitroacetanilide) 0.00123 M, kcat 0.65 s^-1
  H2O + 4-Nitroacetanilide => 4-Nitroaniline + Acetate; rate law Michaelis-Menten; recombinant; pH 7.2, 25 °C; concentration(Hydroxylamine) 0.0005 M, Vmax 4.383e-05 mol s^-1 g^-1, Km(4-Nitroacetanilide) 0.00259 M, kcat 1.66 s^-1, concentration(4-Nitroacetanilide) 0 to 0.1 M, kcat/Km(4-Nitroacetanilide) 642 M^-1 s^-1
  4-Nitroacetanilide + H2O => Acetate + 4-Nitroaniline; rate law Michaelis-Menten; recombinant; pH 7.2, 25 °C; Km(4-Nitroacetanilide) 0.00183 M, kcat 1.37 s^-1, kcat/Km(4-Nitroacetanilide) 752 M^-1 s^-1, concentration(4-Nitroacetanilide) 0 to 0.1 M, Vmax 3.617e-05 mol s^-1 g^-1, concentration(Hydroxylamine) 0.002 M